# Electron transfer flavoprotein-ubiquinone oxidoreductase, mitochondrial (gene ETFDH, UniProt Q16134, HMDBP00176, locus 4q32-q35); also called ETF dehydrogenase, ETF-QO, ETF-ubiquinone oxidoreductase, Electron-transferring-flavoprotein dehydrogenase

Organism: Homo sapiens
EC: 1.5.5.1
Location: Mitochondrion inner membrane
General function: Involved in electron-transferring-flavoprotein dehydrogenase activity
Specific function: Accepts electrons from ETF and reduces ubiquinone.
Domains: ETF_QO (PF05187)

## Reactions
Reduced electron-transferring flavoprotein + Coenzyme Q10 = electron-transferring flavoprotein + QH(2) (experimental data)

## Associated metabolites
FAD; Sulfide; Fe2+; QH2; Ubiquinone-1; Ubiquinone-2; Coenzyme Q10; QH(2)

## Gene Ontology
Biological process: response to oxidative stress; fatty acid beta-oxidation using acyl-CoA dehydrogenase; respiratory electron transport chain
Cellular component: integral to mitochondrial inner membrane; mitochondrial matrix
Function: catalytic activity; oxidoreductase activity; electron-transferring-flavoprotein dehydrogenase activity; oxidoreductase activity, acting on the ch-nh group of donors, quinone or similar compound as acceptor; oxidoreductase activity, acting on the ch-nh group of donors
Molecular function: oxidoreductase activity, oxidizing metal ions with flavin as acceptor; electron-transferring-flavoprotein dehydrogenase activity; ubiquinone binding; 4 iron, 4 sulfur cluster binding; flavin adenine dinucleotide binding; metal ion binding; electron carrier activity
Process: metabolic process; oxidation reduction

## References
PMID 15815621, PMID 15489334, PMID 17974005, PMID 16959974, PMID 8306995